Variant: APOB mutation
KEGG variant 338v1, Homo sapiens
Type: Loss of function
Gene: APOB  apolipoprotein B

Variations
- mutations; OmimVar: 107730

Networks
- APOB-LDLR signaling (nt06320)

Diseases
- Familial hypercholesterolemia (H00155)

References
- Innerarity TL et al. Familial defective apolipoprotein B-100: low density lipoproteins with abnormal receptor binding. Proc Natl Acad Sci U S A 84:6919-23 (1987) PMID:3477815
- De Castro-Oros I et al. The genetic basis of familial hypercholesterolemia: inheritance, linkage, and mutations. Appl Clin Genet 3:53-64 (2010) doi:10.2147/TACG.S8285
- Ito MK and Watts GF. Challenges in the Diagnosis and Treatment of Homozygous Familial Hypercholesterolemia. Drugs 75:1715-24 (2015) doi:10.1007/s40265-015-0466-y
